Automatic matches of the figure's words to Homo sapiens gene names (unchecked): MTOR, RPTOR, ULK1, PRKAA1, PRKAA2, PRKAB1, PRKAB2, PRKAG1, PRKAG2, PRKAG3, WIPI2, PIK3C3, DYNLL1, MAP1LC3A, IL18, IL6

Caption: Outline of degradative and secretory autophagy pathways. Various stressors stimulate mTORC1 and AMPK, upstream signaling molecules of autophagy, which phosphorylate the ULK1 complex. The ULK1 complex sequentially activates the VPS34 complex, which generates PI3P at membrane sources and initiates autophagosome formation. With the aid of autophagic receptors, cargos are recruited to the autophagosomes. In the degradative autophagy pathway, the autophagosomes are fused with lysosomes, and their cargos are degraded by lysosomal enzymes. In the secretory autophagy pathway, autophagosomes escape the lysosomal degradation pathway and move to the cell periphery and fuse with the plasma membrane. The key inflammatory signaling molecules, such as interleukins, are released into the extracellular environment. Detailed mechanisms are described in the text.
Paper: Autophagy: Guardian of Skin Barrier. Hyun Jee Kim, et al. Biomedicines. 2022 Aug;10(8):1817. PMC9405116, F1
Pathway figure: Autophagy: Guardian of Skin Barrier
